Reaction: (R)-dihydrolipoamide (MNXM1277) + (2S)-2-methylbutanoyl-CoA (MNXM1364163) = CoA (MNXM727276) + [Dihydrolipoyllysine-residue (2-methylpropanoyl)transferase] S-(2-methylbutanoyl)dihydrolipoyllysine (MNXM738205)
Not balanced or not checked.
Compounds:
- (R)-dihydrolipoamide (MNXM1277; chebi:43711), C8H17NOS2, charge 0, SMILES NC(=O)CCCC[C@@H](S)CCS
- (2S)-2-methylbutanoyl-CoA (MNXM1364163; chebi:88166), C26H40N7O17P3S, charge -4, SMILES CC[C@H](C)C(=O)SCCNC(=O)CCNC(=O)[C@H](O)C(C)(C)COP(=O)([O-])OP(=O)([O-])OC[C@H]1O[C@@H](N2C=NC3=C2N=CN=C3N)[C@H](O)[C@@H]1OP(=O)([O-])[O-]
- CoA (MNXM727276; chebi:57287), C21H32N7O16P3S, charge -4, SMILES CC(C)(COP(=O)([O-])OP(=O)([O-])OC[C@H]1O[C@@H](N2C=NC3=C2N=CN=C3N)[C@H](O)[C@@H]1OP(=O)([O-])[O-])[C@@H](O)C(=O)NCCC(=O)NCCS
- [Dihydrolipoyllysine-residue (2-methylpropanoyl)transferase] S-(2-methylbutanoyl)dihydrolipoyllysine (MNXM738205; chebi:80224), C13H24NO2S2*, charge 0, SMILES [*]NC(=O)CCCCC(S)CCSC(=O)[C@@H](C)CC

The same reaction in each source database:
- ModelSEED: Dihydrolipoamide + 2-Methylbutyryl-CoA = CoA + H+ + S-(2-Methylbutanoyl)-dihydrolipoamide-E

Names: (S)-2-methylbutanoyl-CoA:enzyme N6-(dihydrolipoyl)lysine S-(2-methylbutanoyl)transferase; R03174; dihydrolipoyllysine-residue (2-methylpropanoyl)transferase
EC numbers: 2.3.1.168 (dihydrolipoyllysine-residue (2-methylpropanoyl)transferase)
Source identifiers: ModelSEED rxn06335
MetaNetX MNXR135216
